A compound

Properties:
  Formula: C14H12O6
  Exact mass: 276.0634
  Mol weight: 276.24

Name of this compound: 6-Hydroxymusizin carboxylate
KEGG compound C23124

Cross-references:
  PubChem: 522705640
